FTH1P10 (Homo sapiens): relations recorded in Comparative Toxicogenomics Database

FTH1P10 is affected by bisphenol A [PMID 29718440].